Category: Cytosol;Primary cilium
Organism: Homo sapiens
Source: HPA subcellular, additional location

Members (13):
- ATXN10, CFAP97, CSTPP1, DYNC2I1, GPATCH1, MACIR, MAPKAP1, NECAB1, PHLPP2, PPP3R1, PPP3R2, SKP1, SMAD6